Operon: Nucleotide and Deoxyribonucleotide Catabolism II (SMP0002282, PW002350)

Organism: Escherichia coli
Category: Protein Pathway / Gene Regulatory; Cellular Response

Summary
The nucleotide and deoxyribonucleotide operon is a polycistronic operon consisting of the genes DeoC, DeoA, DeoB and DeoD. This operon's transcription is activated by Fis DNA-binding transcriptional dual regulator binding to a -102 bp site off the promoter. This operon can also be activated by having CRP-cAMP DNA-binding transcriptional dual regulator binding either to -93.5 or -40.5. The repression of the operon's transcription can be controlled by multiple sites upsteam the promoter: - DeoR (DeoR DNA-binding transcriptional repressor) -887, -309, -8 for promoter deop2 and -609, -8, and 269 for promoter deop1 - CRP-cAMP DNA-binding transcriptional dual regulator binding at -93.5 for promoter deop2 - CytR (CytR DNA-binding transcriptional repressor) -87.5, -70.5, -61 for promoter deop2 -ModE-MoO42- DNA-binding transcriptional dual regulator -35 for promoter deop2

Reactions
1. CRP-cAMP DNA-binding transcriptional dual regulator (crp) => CRP-cAMP DNA-binding transcriptional dual regulator (crp) (the change is not specified)
2. RNA polymerase sigma 70 (rpoC, rpoB, rpoA, rpoD) => RNA polymerase sigma 70 (rpoC, rpoB, rpoA, rpoD) (the change is not specified)
3. RNA polymerase sigma 70 (rpoC, rpoB, rpoA, rpoD) => Promoter + RNA polymerase sigma 70 (rpoC, rpoB, rpoA, rpoD)

Proteins
DNA-directed RNA polymerase subunit beta (rpoB, P0A8V2); DNA-directed RNA polymerase subunit beta' (rpoC, P0A8T7); cAMP-activated global transcriptional regulator CRP (crp, P0ACJ8); RNA polymerase, sigma 70 (sigma D) factor (rpoD, P00579); DNA-directed RNA polymerase subunit alpha (rpoA, P0A7Z4)

References
PMID 6780756, PMID 2667765, PMID 8626289, PMID 12667072, PMID 10347150, PMID 1715855, PMID 8899705, PMID 1327747, PMID 20000490, PMID 14529615, PMID 9466254, PMID 3299264, PMID 845188, PMID 20923783, PMID 10766824, PMID 8394345, PMID 1655726, PMID 9155036, PMID 8969182, PMID 11574471, PMID 1962841, PMID 2170326, PMID 1649947